SynGO synapse annotation of Slc9a6
Organism: Rattus norvegicus
Type: Gene Ontology causal activity model
Rationale: Figure 1, S1: TM2-2/3-TM3 domain of SCAMP5 directly interacts with the C-terminal region of NHE6 (SLC9A6) Figure 2, S2: Confocal imaging of immunolabeled NHE6 showed overlap with synaptophysin (SYP), VAMP2 and SCAMP5 in cultured rat hippocampal neurons with NHE6 and SCAMP5.. Experimental description: "To check the subcellular localization of both proteins, we cotransfected cultured rat hippocampal neurons with NHE6 and SCAMP5 together with synaptophysin (SYP), an SV marker, and found that their expression patterns overlapped with that of synaptophysin (Fig. 2A)." "The expression of endogenous NHE6 also substantially overlapped with that of vesicle-associated membrane protein 2 (VAMP2) (SI Appendix, Fig. S1 E and F)." "The full-length construct of human NHE6 cDNA which contains a triple HA (3XHA) tag in the first predicted extracellular loop and mCherry tag at C-terminal region of the cytoplasmic tail was kindly provided by Dr. Rajini Rao (Johns Hopkins University)."
Gene products: Slc9a6

Annotated activities:
1. activity of Slc9a6 [cell-based assay, confocal microscopy, direct assay, immunodetection assay, over expression analysis: PMID 33372133]
   occurs in: presynapse [PMID 33372133]